UDP-glucose biosynthesis (from sucrose)

Organisms with evidence: Populus trichocarpa
Source: PlantCyc 17.0

Reaction steps:
1. sucrose + UDP + H+ <=> UDP-α-D-glucose + β-D-fructofuranose (EC 2.4.1.13; SUCROSE-SYNTHASE-RXN)
   enzyme: sucrose synthase [Arabidopsis thaliana], encoded by SUS3 (AT4G02280); evidence: PMID 17257168, 20559653. Note: The SUS3 sucrose synthase appears to play an important role in carbohydrate metabolism during seed maturation. Analyses of a sus3 mutant revealed a deficiency in sucrose synthase activity 18 days after flowering. This is consistent with the observation that SUS3 transcript levels increase significantly during the late maturation stages of seed development [PMID 18635527, 18701523, 20559653, 17257168]. sus3 mutant plants have decreased starch levels during certain periods of embryonic development as well as decreased fatty acid concentrations. Many other metabolic perturbations were also observed in sus3 mutants during seed maturation.
   enzyme: sucrose synthase [Arabidopsis thaliana], encoded by SUS4 (AT3G43190), SUS6 (AT1G73370), SUS5 (AT5G37180); evidence: PMID 17257168
   enzyme: sucrose synthase [Oryza sativa], gene not recorded; inhibited by Cu2+, diethylpyrocarbonate, Zn2+, Fe2+, Ni2+; evidence: PMID 8220487, 10555303, 9784845. Note: Sucrose synthase catalyzes the reversible conversion of sucrose to UDP-glucose and fructose in vitro. In-vivo, it was suggested to only act in the break down of sucrose which is a initial step in starch and cell wall synthesis. Three genes have been isolated from rice which encode sucrose synthase RSuS1, RSuS2, and RSuS3. The tissue specific localization of the three gene products suggests that RSuS1 plays a role in sugar transportation to endosperm cells where the reaction catalyzed by RSuS3 provides precursors for starch synthesis. RSus2, which is ubiquitously expressed, may play a housekeeping role. Both homo- and hetero- tetrameric sucrose synthase have been found in rice.
   enzyme: sucrose synthase [Arabidopsis thaliana], encoded by SUS1 (AT5G20830); evidence: PMID 17257168, 10567234, 14367373, 8220487. Note: Sucrose synthase catalyzes the conversion of sucrose and UDP to UDP-glucose and fructose. Although the cleavage of sucrose by sucrose synthase was shown to be reversible, biochemical and physiological studies indicate that sucrose synthase acts only in the breakdown of sucrose in vivo. The SUS1 gene encoding sucrose synthase was isolated from Arabidopsis thaliana. It was shown that during anaerobiosis the increase in SUS1 mRNA levels correlated with an increase in sucrose synthase activity in the roots. At the time of this review the enzyme encoded by SUS1 has not been characterized.
   enzyme: sucrose synthase [Glycine max], encoded by G-6862; inhibited by UDP, UDP-α-D-glucose, α-D-glucopyranose, D-fructose; evidence: PMID 10525291. Note: Sucrose synthase is a homotetrameric enzyme that catalyzes the reversible UDP-dependent cleavage of sucrose into UDP-glucose and fructose. The resulting UDP-glucose and fructose are used in a variety of important metabolic pathways including glycolysis, starch biosynthesis and the synthesis of cellulose and callose. The sucrose synthase purified from the cytosolic fraction of soybean (Glycine max) was shown to perform both the cleavage and synthesis of sucrose in vitro. Optimum activity in the sucrose cleavage and synthesis directions was at pH 6 and pH 9.5, respectively. The divalent cations Ca2+, Mg2+ and Mn2+ all had a stimulatory effect on synthesis, the former two also stimulated the sucrose cleavage activity whereas the latter had an inhibitory effect. Moreover, the enzyme was shown to be very sensitive to inhibition by heavy metals.
   enzyme: sucrose synthase [Arabidopsis thaliana], encoded by SUS2 (AT5G49190); located in cytosol, plastid; evidence: PMID 17257168, 20559653, 10567234. Note: The SUS2 sucrose synthase appears to play an important role in carbohydrate metabolism during seed maturation. Although efforts to directly assay for enzyme activity failed due to problems with enzyme solubility, analyses of a sus2 mutant revealed a deficiency in sucrose synthase activity 12 and 15 days after flowering. There are some reports that SUS2 transcript levels are increased in leaves specifically by O(2) deficiency whereas other reports indicate that SUS2 is expressed only in seeds. Further exploration of the expression pattern during seed development indicated that SUS2 transcript and protein levels peak about 15 days after flowering, consistent with the loss of sucrose synthase activity in the sus2 mutant during this time period [PMID 18635527, 18701523, 20559653]. sus2 mutant plants have decreased starch levels during certain periods of embryonic development as well as decreased fatty acid concentrations, but they also have elevated total protein levels from 12 to 15 days after flowering. Many other metabolic perturbations were also discerned during this period of seed maturation.

Genes (7): SUS3, SUS4, SUS1, G-6862, SUS6, SUS5, SUS2

Identifier: PWYQT-4438
Pathway class: Sucrose Degradation; UDP-Sugars
References: PMID 192218, 7568131

Summary:
General Information: Most of the carbon fixed by higher plants is used in the the synthesis of the cell wall. In addition, smaller amounts are also incorporated into a variety of glycosylated molecules, such as glycoproteins, proteoglycans and glycolipids. The enzymes involved in the synthesis of these molecules are known as glycosyltransferases, which utilize nucleoside 5'-diphospho-sugars (also known as or NTP-sugars, sugar nucleotides or nucleotide sugars) as donor substrates. Two of the major points of synthesis of NTP-sugars are the synthesis of UDP-D-glucose and GDP-α-D-mannose, from which most other NTP-sugars are derived. UDP-D-glucose is synthesized via two main routes: (i) the pathway presented here, where UDP-glucose is formed from the phosphorylated monosaccharide α-D-glucose 1-phosphate and UTP and (ii) the conversion of UDP and sucrose by the enzyme sucrose synthase into UDP-glucose and fructose (see UDP-glucose biosynthesis (from sucrose); an extensive review of the characteristics of the enzyme catalyzing this reaction can be found in ). This latter pathway has been proposed to provide high concentrations of UDP-glucose at the plasma membrane for the synthesis of cellulose [PMID 7568131]. Various modifications (epimerization, oxidation, reduction, decarboxylation) of the sugar moiety of UDP-glucose lead to the formation of a range of other UDP-sugars, such as UDP-α-D-galactose, UDP-L-rhamnose or UDP-α-D-xylose. In addition to being a precursor to the synthesis of other USP-sugars, UDP-glucose is essential in the formation of many glucosylated molecules (e.g. indole-3-acetyl-β-1-D-glucose and trans-zeatin-O-glucoside).
